The CorA Metal Ion Transporter (MIT) Family (TC 1.A.35)

Transporter Classification Database family. Class 1: Channels/Pores; subclass 1.A: α-Type Channels. 28 transport systems.

1.A.35.1.1  Divalent cation (Mg2+, Co2+ and Ni2+) transport system, CorA BacteriaCorA of E. coli (P0ABI4)
  Substrates: magnesium(2+), cobalt(2+), nickel(2+)
  Protein: corA (P0ABI4) - Magnesium transport protein CorA - Escherichia coli (strain K12) - 2 TMS - Cell inner membrane / Multi-pass membrane protein
  Structures: 5N77, 5N78
  PMIDs: 8314774, 1379743, 8346018, 9278503, 16738553, 780341, 15919996
  Pfam: PF01544

1.A.35.1.2  Divalent cation (Mg2+, Co2+ and Ni2+) transport system, CorA BacteriaCorA of Salmonella typhimurium (P0A2R8)
  Substrates: magnesium(2+), cobalt(2+), nickel(2+)
  Protein: corA (P0A2R8) - Magnesium transport protein CorA - Salmonella typhimurium (strain LT2 / SGSC1412 / ATCC 700720) - 2 TMS - Cell inner membrane / Multi-pass membrane protein
  PMIDs: 8314774, 11677609, 3536881, 2548998, 2670893, 9786860, 10601252, 10748031, 15231793, 15516579
  Pfam: PF01544

1.A.35.1.3  Magnesium transport protein CorA
  Example: Bacteria Bacillota CorA of Bacillus subtilis
  Substrates: magnesium(2+)
  Protein: corA (P40948) - Magnesium transport protein CorA - Bacillus subtilis (strain 168) - 3 TMS - Cell membrane / Multi-pass membrane protein
  PMIDs: 8969508, 9384377, 2507524, 15231793, 15856219
  Pfam: PF01544

1.A.35.2.1  Aluminum resistance protein AlR1p (Mg2+ homeostasis transporter [Mg2+ regulated]) AlR1p and AlR2p (P43553; a close paralogue) both catalyze uptake of Mg2+ and a variety of heavy metals (da Costa et al., 2007). YeastAlR1p of Saccharomyces cerevisiae
  Substrates: magnesium(2+)
  Protein: ALR1 (Q08269) - Magnesium transporter ALR1 - Saccharomyces cerevisiae (strain ATCC 204508 / S288c) (Baker's yeast) - 2 TMS - Membrane / Multi-pass membrane protein
  PMIDs: 8896265, 9169874, 17322287, 9430719, 12872131, 17330950, 17563356, 18407956
  Pfam: PF01544

1.A.35.2.2  Putative manganese resistance, Mg2+ transport protein MnR2pYeastMnR2p of Saccharomyces cerevisiae
  Substrates: magnesium(2+)
  Protein: MNR2 (P35724) - Manganese resistance protein MNR2 - Saccharomyces cerevisiae (strain ATCC 204508 / S288c) (Baker's yeast) - 2 TMS - Membrane / Multi-pass membrane protein
  PMIDs: 8091862, 8196765, 14562106, 16847258, 17330950, 17287358, 17563356, 18407956
  Pfam: PF01544

1.A.35.2.3  Putative metal ion transporter C27B12.12c
  Example: Eukaryota Fungi, Ascomycota C27B12.12c of Schizosaccharomyces pombe
  Substrates: metal cation
  Protein: pi066 (O13657) - Putative metal ion transporter C27B12.12c - Schizosaccharomyces pombe (strain 972 / ATCC 24843) (Fission yeast) - 3 TMS - Cytoplasm
  PMIDs: 10620777, 11859360, 16823372, 18257517
  Pfam: PF01544

1.A.35.3.1  Divalent metal ion (Mg2+, Ca2+, Ni2+, etc.) transporterArchaeaCorA of Methanococcus janaschii
  Substrates: calcium(2+), magnesium(2+), nickel(2+)
  Protein: corA (Q58439) - Cobalt/magnesium transport protein CorA - Methanocaldococcus jannaschii (strain ATCC 43067 / DSM 2661 / JAL-1 / JCM 10045 / NBRC 100440) (Methanococcus jannaschii) - 3 TMS - Cell membrane / Multi-pass membrane protein
  Structures: 4CY4, 4EGW, 4EV6
  PMIDs: 8688087, 9573171, 10748031, 15231793
  Pfam: PF01544

1.A.35.3.2  Magnesium transport protein, CorA. The structure at 2.7 Å resolution is known. The CorA monomer has a C-terminal membrane domain containing two transmembrane segments and a large N-terminal cytoplasmic soluble domain. In the membrane, CorA forms a homopentamer shaped like a funnel which binds fully hydrated Mg2+ in the periplasm (Maguire 2006). A ring of positive charges are external to the ion-conduction pathway at the cytosolic membrane interface, and highly negatively charged helices in the cytosolic domain appear to interact with the ring of positive charge to facilitate Mg2+ entry. Mg2+ ions are present in the cytosolic domain that are well placed to control the interaction of the ring of positive charge and the negatively charged helices, and thus, control Mg2+ entry (Maguire 2006). Gating is achieved by helical rotation upon the binding of a metal ion substrate to the regulatory binding sites. The preference for Co2+ over Mg2+ has been reported to be determined by the presence of threonine side chains in the channel (Nordin et al. 2013), but more recently, Kowatz and Maguire 2018 showed that Co2+ is not a substrate, and that the intersubunit bound Mg2+ is not required for function and does not control the open versus closed states.
  Example: Bacteria Thermotogota CorA of Thermotoga maritima
  Substrates: magnesium(2+), cobalt(2+)
  Protein: corA (Q9WZ31) - Cobalt/magnesium transport protein CorA - Thermotoga maritima (strain ATCC 43589 / DSM 3109 / JCM 10099 / NBRC 100826 / MSB8) - 3 TMS - Cell inner membrane / Multi-pass membrane protein
  Structures: 2BBH, 2BBJ, 2HN2, 2IUB, 4EEB, 4EED, 4I0U, 3JCF, 3JCG, 3JCH, 5JRW, 5JTG
  PMIDs: 10360571, 16598263, 16857941
  Pfam: PF01544

1.A.35.3.3  Putative metal ion transporter YfjQ Bacteria Bacillota YfjQ of Bacillus subtilis
  Substrates: metal cation
  Protein: yfjQ (O31543) - Putative metal ion transporter YfjQ - Bacillus subtilis (strain 168) - 2 TMS - Cell membrane / Multi-pass membrane protein
  PMIDs: 8969503, 9384377
  Pfam: PF01544

1.A.35.3.4  Putative CorA protein of 302 aas
  Example: Bacteria Bacillota CorA of Streptococcus sanguinis
  Substrates: magnesium(2+)
  Protein: A3CLT2 - Cation transporter CorA family, putative - Streptococcus sanguinis (strain SK36) - 3 TMS

1.A.35.3.5  MIP family protein of 366 aas. Mg2+,Co2+ and the CorA-specific inhibitor (Co(III) hexamine chloride) bind in the loop at the same binding site. This site includes the glutamic acid residue from the conserved "MPEL" motif (Hu et al. 2009).
  Example: Bacteria Actinomycetota CorA of Mycobacterium tuberculosis
  Substrates: magnesium(2+), cobalt(2+)
  Protein: corA (O50455) - Magnesium transport protein CorA - Mycobacterium tuberculosis (strain ATCC 25618 / H37Rv) - 2 TMS - Membrane / Multi-pass membrane protein

1.A.35.3.6  The CorA-homologous magnesium ion transporter of 831 aas, Mgt1. Is critical for parasite development and virulence (Zhu et al. 2009).
  Example: Eukaryota Euglenozoa Mgt1 of Leishmania major
  Substrates: magnesium(2+)
  Protein: MGT1 (Q4QF51) - MGT1 protein - Leishmania major - 2 TMS

1.A.35.3.7  Putative Mg2+ transporter of 322 aas and 2 or 3 TMSs.
  Example: Viruses Heunggongvirae, Uroviricota CorA protein of Lactobacillus phage LfeInf
  Substrates: monoatomic dication, magnesium(2+)
  Protein: YP_009222254.1 - Mg2+ transporter protein - Lactobacillus phage LfeInf - 1 TMS

1.A.35.3.8  Uncharacterized CorA homologue of 373 aas and 3 TMSs (Pohland and Schneider 2019).
  Example: Bacteria Cyanobacteriota CorA of Acaryochloris marina
  Substrates: magnesium(2+)
  Protein: B0C555 - Magnesium transport protein CorA - Acaryochloris marina (strain MBIC 11017) - 3 TMS - Membrane / Multi-pass membrane protein

1.A.35.3.9  Divalent metal ion CorA channel of 325 aas and 2 large C-terminal peaks of hydrophobicity that are likely to be TMSs, plus four moderately hydrophobic peaks equally spaced in residues 10 - 200. It may transport Mg2+, Zn2+, Cd2+, Co2+, Cu2+ and Mn2+ as well as other di-valent and tri-valent metal cations. This suggestion is based on homology with other members of the MIT family.
  Example: Archaea Asgard CorA of the Asgard group archaea
  Substrates: cadmium(2+), magnesium(2+), cobalt(2+), copper(2+), manganese(2+), zinc(2+)
  Protein: NHJ46641.1 - MAG: magnesium/cobalt transporter CorA - Asgard group archaeon - 2 TMS

1.A.35.4.1  Zn2+/Cd2+ efflux system, ZntB. Mg2+ is not transported.
  Example: ZntB of Salmonella enterica serovar typhimurium [Bacteria]
  Substrates: cadmium(2+), zinc(2+)
  Protein: zntB (Q9EYX5) - Zinc transport protein ZntB - Salmonella typhimurium (strain LT2 / SGSC1412 / ATCC 700720) - 2 TMS - Cell inner membrane / Multi-pass membrane protein
  Structures: 3NVO, 3NWI
  PMIDs: 12142406, 11677609, 12486076
  Pfam: PF01544

1.A.35.4.2  The ZntB Zn2+/Cd2+ transporter. The 1.9Å structure of the N-terminal cytoplasmic domain of ZntB has been solved (Tan et al., 2009).
  Example: ZntB of Vibrio parahaemolyticus (Q87M69) [Bacteria]
  Substrates: cadmium(2+), zinc(2+)
  Protein: zntB (Q87M69) - Zinc transport protein ZntB - Vibrio parahaemolyticus serotype O3:K6 (strain RIMD 2210633) - 2 TMS - Cell outer membrane
  Structures: 3CK6
  PMIDs: 12620739
  Pfam: PF01544

1.A.35.5.1  Mitochondrial inner membrane Mg2+ channel protein, Mrs2 (Schindl et al., 2007)Yeast, plant & animalsMrs2 of Saccharomyces cerevisiae (Q01926)
  Substrates: magnesium(2+)
  Protein: MRS2 (Q01926) - Magnesium transporter MRS2, mitochondrial - Saccharomyces cerevisiae (strain ATCC 204508 / S288c) (Baker's yeast) - 2 TMS - Mitochondrion inner membrane / Multi-pass membrane protein
  Structures: 3RKG
  PMIDs: 1551905, 8252639, 8896263, 9169874, 11932259, 12628916, 14562095, 14562106

1.A.35.5.2  High affinity root Mg2+ transporter, Mrs2/MGT1
  Example: Mrs2 of Arabidposis thaliana (Q9SAH0) [Plants]
  Substrates: magnesium(2+)
  Protein: MRS2-10 (Q9SAH0) - Magnesium transporter MRS2-10 - Arabidopsis thaliana (Mouse-ear cress) - 2 TMS - Cell membrane / Multi-pass membrane protein
  PMIDs: 11752386, 11130712, 17101715, 19966073
  Pfam: PF01544

1.A.35.5.3  Magnesium transporter MRS2-11, MRS2B, chloroplastic (Magnesium Transporter 10) (AtMGT10). Expression in an E. coli triple mutant, corA mgtA yhiD, which required high (>10 mM) Mg2+ for growth, allowed growth on >1 mM Mg2+ and resulted in Al3+ sensitivity (Ishijima et al. 2015).
  Example: Eukaryota Viridiplantae, Streptophyta MGT10 of Arabidopsis thaliana
  Substrates: magnesium(2+)
  Protein: MRS2-11 (Q058N4) - Magnesium transporter MRS2-11, chloroplastic - Arabidopsis thaliana (Mouse-ear cress) - 2 TMS - Plastid / Multi-pass membrane protein
  PMIDs: 11752386, 9330910, 12938931, 18431481, 19966073
  Pfam: PF01544

1.A.35.5.4  Magnesium transporter MRS2-4 (Magnesium Transporter 6) (AtMGT6) Eukaryota Viridiplantae, Streptophyta MRS2-4 of Arabidopsis thaliana
  Substrates: magnesium(2+)
  Protein: MRS2-4 (Q93ZD7) - Magnesium transporter MRS2-4 - Arabidopsis thaliana (Mouse-ear cress) - 2 TMS - Cell membrane / Multi-pass membrane protein
  PMIDs: 11752386, 11130713, 14593172, 17317660, 19966073
  Pfam: PF01544

1.A.35.5.5  Mitochondrial inner membrane magnesium transporter MFM1; LPE10 (MRS2 function modulating factor 1)
  Example: Eukaryota Fungi, Ascomycota MFM1 of Saccharomyces cerevisiae
  Substrates: magnesium(2+)
  Protein: MFM1 (Q02783) - Mitochondrial inner membrane magnesium transporter MFM1 - Saccharomyces cerevisiae (strain ATCC 204508 / S288c) (Baker's yeast) - 2 TMS - Mitochondrion inner membrane / Multi-pass membrane protein
  PMIDs: 9169875, 17322287, 11254124, 14562095, 14562106, 17827224, 19756047, 20653776

1.A.35.5.6  Magnesium transporter MRS2-5 (Magnesium Transporter 3) (AtMGT3) Eukaryota Viridiplantae, Streptophyta MRS2-5 of Arabidopsis thaliana
  Substrates: magnesium(2+)
  Protein: MRS2-5 (Q9ZPR4) - Magnesium transporter MRS2-5 - Arabidopsis thaliana (Mouse-ear cress) - 2 TMS - Cell membrane / Multi-pass membrane protein
  PMIDs: 11752386, 10617197, 14593172, 12481096, 15574830, 19966073

1.A.35.5.7  MRS2 (HPTm MRS2L) of 443 aas and 2 C-terminal TMSs. Implicated in mitochondrial Mg2+ homeostasis (Schäffers et al. 2018). The human MRS2 magnesium-binding domain is a regulatory feedback switch for channel activity (Uthayabalan et al. 2023). It is a magnesium (Mg2+) entry protein channel in mitochondria. Whereas MRS2 contains two transmembrane domains constituting a pore in the inner mitochondrial membrane, most of the protein resides within the matrix. This research exposes a mechanism for human MRS2 autoregulation by negative feedback from the NTD and identifies a novel gain of function mutant (Uthayabalan et al. 2023).
  Example: Eukaryota Metazoa, Chordata MRS2 of Homo sapiens
  Substrates: magnesium(2+)
  Protein: MRS2 (Q9HD23) - Magnesium transporter MRS2 homolog, mitochondrial - Homo sapiens (Human) - 2 TMS - Mitochondrion inner membrane / Multi-pass membrane protein

1.A.35.5.8  MIT1 of 529 aas and 2 C-terminal TMSs. It is a Mg2+/Co2+/Ni2+ ion channel (Wunderlich 2022).
  Example: Eukaryota Apicomplexa MIT1 of Plasmodium falciparum
  Substrates: magnesium(2+), cobalt(2+), nickel(2+)
  Protein: MIT1 (Q8IIG4) - Mitochondrial inner membrane magnesium transporter MIT1 - Plasmodium falciparum (isolate 3D7) - 2 TMS - Mitochondrion inner membrane / Multi-pass membrane protein

1.A.35.5.9  Magnesium transport channel, MIT2, of 468 aas with 2 C-terminal TMSs.
  Example: Eukaryota Apicomplexa MIT2 of Plasmodium falciparum
  Substrates: magnesium(2+)
  Protein: MIT2 (C0H599) - Magnesium transporter - Plasmodium falciparum (isolate 3D7) - 2 TMS - Membrane / Multi-pass membrane protein

1.A.35.5.10  Mg2+ transporter, MIT3, of 478 aas with 2 C-terminal TMSs (Wunderlich 2022)
  Example: Eukaryota Apicomplexa MIT3 of Plasmodium falciparum
  Substrates: magnesium(2+)
  Protein: MIT3 (Q8ILI8) - Magnesium transporter - Plasmodium falciparum (isolate 3D7) - 2 TMS - Mitochondrion inner membrane / Multi-pass membrane protein

1.A.35.5.11  Magnesium transporter 9, Mgt9, of 378 aas and possibly 2 TMSs, one at residue 160 and one C-terminal. In cassava (Manihot esculenta) This protein associates with aquaporin PIP2;7 (B2M0U5) interact synergistically to promote water and Mg2+ uptake (Ma et al. 2023).
  Example: Eukaryota Viridiplantae, Streptophyta Mgt9 of Arabidopsis thaliana
  Substrates: magnesium(2+), water
  Protein: AED97921.1 - magnesium transporter 9 - Arabidopsis thaliana - 1 TMS